water (Homo sapiens): relations recorded in Recon X
These relations were computed from reaction records, so a cited paper may support only one of the underlying steps.

water is produced from formamidopyrimidine nucleoside triphosphate [PMID 10727395]; hydrogen peroxide [PMID 1657986, 1999334, 3755525, 9395452, 10656833, 12054464 and 2 more]; hydrogencarbonate [PMID 120192, 234739, 1311094, 1554744, 2111324, 2169869 and 48 more].
water is used to produce 7,8-dihydroneopterin 3'-triphosphate(4-) [PMID 7663943, 8068008, 10727395]; ADP; ADP-D-ribose 2'-phosphate(4-) [PMID 8382685, 8394137]; ADP-D-ribose(2-) [PMID 8382685, 8394137, 8527488, 10331643, 11866528, 16690024 and 2 more]; GDP(3-) [PMID 12234496, 12600208]; adenosine 5'-monophosphate [PMID 8955160, 9676430]; formamidopyrimidine nucleoside triphosphate [PMID 10727395]; formate [PMID 7663943, 8068008, 10727395]; guanosine 5'-monophosphate(2-) [PMID 4310599, 11278832, 12234496, 12600208]; hydrogencarbonate [PMID 7011879, 7574487, 7672338, 10677517, 10938543, 11101628 and 10 more]; hydrogenphosphate [PMID 12234496, 12600208, 17662945]; nicotinamide [PMID 8382685, 8394137, 8527488, 10331643, 11866528, 16690024 and 2 more]; proton [PMID 12234496, 12600208].
water reacts with ATP(4-) [PMID 8955160, 9676430, 17466261, 17662945]; GDP(3-) [PMID 12234496, 12600208]; GTP(4-) [PMID 4310599, 7663943, 8068008, 10727395, 11278832, 12234496 and 1 more]; NAD(1-) [PMID 1637327, 2129526, 8382685, 8394137, 8527488, 10331643 and 5 more]; NADP(3-) [PMID 8382685, 8394137]; carbon dioxide [PMID 7011879, 7574487, 7672338, 10677517, 10938543, 11101628 and 10 more]; proton [PMID 10727395].